# HAND2
Organism: Homo sapiens
Identifier: P61296
Protein name: Heart- and neural crest derivatives-expressed protein 2

Regulation collected from pathway and interaction resources:
- COPS5 (COP9 signalosome complex subunit 5) activates HAND2 [HPRD, SPIKE, Wang; PMID 11812799, 16713569]
- HAND2 (Heart- and neural crest derivatives-expressed protein 2) activates HAND2 [HPRD, SIGNOR; PMID 11812799]
- PRKACA (cAMP-dependent protein kinase catalytic subunit alpha) acts on HAND2 [HPRD, PhosphoPoint; PMID 14636580]
- PRKCA (Protein kinase C alpha type) acts on HAND2 [HPRD, PhosphoPoint; PMID 14636580]
- FOXO3 (Forkhead box protein O3) induces transcription of HAND2 [TFactS; PMID 18239069]
- GLI3 (Transcription activator GLI3) represses transcription of HAND2 [Pavlidis2021; PMID 11850405]
- HOXD13 (Homeobox protein Hox-D13) induces transcription of HAND2 [Pavlidis2021; PMID 18407260]
- SOX9 (Transcription factor SOX-9) induces transcription of HAND2 [Pavlidis2021; PMID 26525672]
- hsa-miR-25-3p targets the mRNA of HAND2 [miRTarBase; PMID 24161931]
- microRNAs without a cited paper, each targets the mRNA of HAND2: hsa-miR-1-3p [miR2Disease]
- Binding partners, no direction known: CENPB [HPRD, SPIKE; PMID 11812799, 16713569]; ELSPBP1 [Cui2007, Wang]; HAND1 [Cui2007, HPRD, Wang; PMID 10924525, 11812799]; NKX2-5 [Cui2007, Wang]; TCF3 [BioGRID, HINT, HPRD; PMID 11812799, 33961781, 15351717]; TCF4 [HINT, IntAct; PMID 33961781, 25416956]

Intercellular roles and location: intracellular